Data on one enzyme class from the literature (BRENDA)
Reaction: (2R,4S)-2,4-diaminopentanoate + H2O + NAD(P)+ = (2R)-2-amino-4-oxopentanoate + NH3 + NAD(P)H + H+

Natural substrates and products:
- (2R,4S)-2,4-diaminopentanoate + H2O + NAD+ -> (2R)-2-amino-4-oxopentanoate + NH3 + NADH + H+; Fervidobacterium nodosum [Fukuyama 2014]
- (2R,4S)-2,4-diaminopentanoate + H2O + NADP+ -> (2R)-2-amino-4-oxopentanoate + NH3 + NADPH + H+; Fervidobacterium nodosum [Fukuyama 2014]
- 2,4-diaminopentanoate + H2O + NAD(P)+ -> 2-amino-4-oxopentanoate + NH3 + NAD(P)H; Acetoanaerobium sticklandii [Somack 1973]
- 2,4-diaminopentanoate + H2O + NAD(P)+ <=> 2-amino-4-oxopentanoate + NH3 + NAD(P)H; Acetoanaerobium sticklandii, Clostridium sp., Clostridium sp. M-E SB4 [Stadtman 1973, Tsuda 1970]
- 2,5-diaminohexanoate + H2O + NAD(P)+ <=> 2-amino-5-oxohexanoate + NH3 + NAD(P)H; Acetoanaerobium sticklandii, Clostridium sp., Clostridium sp. M-E SB4 [Stadtman 1973]

Substrates and products:
- (2R,5S)-2,5-diaminohexanoate + H2O + NADP+ -> (2R)-2-amino-5-oxohexanoate + NH3 + NADPH + H+; Fervidobacterium nodosum [Fukuyama 2014]
- 2,4-diaminopentanoate + H2O + NAD+ -> 2-amino-4-oxopentanoate + NH3 + NADH; Acetoanaerobium sticklandii [Stadtman 1973, Tsuda 1970]
- 2,4-diaminopentanoate + H2O + NAD+ -> 2-amino-4-oxopentanoate + NH3 + NADH (enzyme is more efficient with the natural substrate (2R,4S)-2,4-diaminopentanoate (Vmax: 51.6/sec) it also reacts with (2R,4R)-2,4-diaminopentanoate (Vmax: 2.8/sec)); Acetoanaerobium sticklandii [Fonknechten 2009]
- 2,4-diaminopentanoate + H2O + NADP+ -> 2-amino-4-oxopentanoate + NH3 + NADPH (enzyme is more efficient with the natural substrate (2R,4S)-2,4-diaminopentanoate (Vmax: 51.6/sec) it also reacts with (2R,4R)-2,4-diaminopentanoate (Vmax: 2.8/sec)); Acetoanaerobium sticklandii [Fonknechten 2009]
- 2,5-diaminohexanoate + H2O + NAD(P)+ <=> 2-amino-5-oxohexanoate + NH3 + NAD(P)H (product: 2-amino-5-oxohexanoate cyclizes non-enzymically to 1-pyrroline-2-methyl-5-carboxylate); Acetoanaerobium sticklandii, Clostridium sp., Clostridium sp. M-E SB4 [Stadtman 1973]

Cofactors:
- NAD+; Acetoanaerobium sticklandii [Somack 1973, Stadtman 1973, Tsuda 1970]
- NAD+ (the activity of the enzyme with NAD+ is 5.4times higher than that with NADP+); Fervidobacterium nodosum [Fukuyama 2014]
- NAD+ (the enzyme can function with both nucleotides as hydrogen acceptors, NADP+ and NAD+); Acetoanaerobium sticklandii [Fonknechten 2009]
- NADP+; Acetoanaerobium sticklandii [Somack 1973, Stadtman 1973, Tsuda 1970]
- NADP+ (the activity of the enzyme with NAD+ is 5.4times higher than that with NADP+); Fervidobacterium nodosum [Fukuyama 2014]
- NADP+ (the enzyme can function with both nucleotides as hydrogen acceptors, NADP+ and NAD+); Acetoanaerobium sticklandii [Fonknechten 2009]
- pyridoxal 5'-phosphate; Acetoanaerobium sticklandii [Fonknechten 2009]

Metals and ions:
- Mn2+ has no significant effect on enzyme activity; Fervidobacterium nodosum [Fukuyama 2014]
- no stimulation of activity by Mg2+, Zn2+, Mn2+, Fe2+, Cd2+, Ni2+, Cu2+; Acetoanaerobium sticklandii [Tsuda 1970]

Inhibitors (-):
- not inhibited by EDTA, KBr, KCl, KNO3, CH3COOK, and K2SO4; Fervidobacterium nodosum [Fukuyama 2014]
- (2R,4S)-2,4-diaminopentanoate (uncompetitive substrate inhibition); Fervidobacterium nodosum [Fukuyama 2014]
- 2-amino-4-ketopentanoate (70% inhibition in the presence of 1 mM 2-amino-4-ketopentanoate); Acetoanaerobium sticklandii [Fonknechten 2009]
- 5,5'-dithiobis(2-nitrobenzoate); Acetoanaerobium sticklandii [Somack 1973]
- acetyl-CoA (30% inhibition in the presence of 1 mM acetyl-CoA); Acetoanaerobium sticklandii [Fonknechten 2009]
- Ca2+ (85% residual activity at 0.5 mM); Fervidobacterium nodosum [Fukuyama 2014]
- Co2+ (34% residual activity at 0.5 mM); Fervidobacterium nodosum [Fukuyama 2014]
- Cu2+ (complete inhibition at 0.5 mM); Fervidobacterium nodosum [Fukuyama 2014]
- D-alanine (45% inhibition in the presence of 1 mM D-alanine); Acetoanaerobium sticklandii [Fonknechten 2009]
- D-ornithine (uncompetitive inhibition); Fervidobacterium nodosum [Fukuyama 2014]
- Fe2+ (84% residual activity at 0.5 mM); Fervidobacterium nodosum [Fukuyama 2014]
- iodoacetamide; Acetoanaerobium sticklandii [Stadtman 1973]
- iodoacetate; Acetoanaerobium sticklandii [Somack 1973]
- Mg2+ (65% residual activity at 0.5 mM); Fervidobacterium nodosum [Fukuyama 2014]
- N-ethylmaleimide; Acetoanaerobium sticklandii [Somack 1973]
- Ni2+ (2% residual activity at 0.5 mM); Fervidobacterium nodosum [Fukuyama 2014]
- organic mercurials; Acetoanaerobium sticklandii [Stadtman 1973]
- p-chloromercuribenzoate; Acetoanaerobium sticklandii [Somack 1973, Stadtman 1973]
- Zn2+ (2% residual activity at 0.5 mM); Fervidobacterium nodosum [Fukuyama 2014]

Ki:
- 0.1 mM for D-ornithine (at pH 8.5 and 55°C); Fervidobacterium nodosum [Fukuyama 2014]

KM:
- 0.05 mM for NAD+ (at pH 8.5 and 55°C); Fervidobacterium nodosum [Fukuyama 2014]
- 0.11-0.28 mM for NADP+; Acetoanaerobium sticklandii [Stadtman 1973]
- 0.2 mM for (2R,4S)-2,4-diaminopentanoate (at pH 8.5 and 55°C); Fervidobacterium nodosum [Fukuyama 2014]
- 0.6-3.3 mM for NAD+; Acetoanaerobium sticklandii [Stadtman 1973, Tsuda 1970]
- 1.2-1.8 mM for 2,4-Diaminopentanoate; Acetoanaerobium sticklandii [Stadtman 1973, Tsuda 1970]
- 2 mM for (2R,5S)-2,5-diaminohexanoate (at pH 8.5 and 55°C); Fervidobacterium nodosum [Fukuyama 2014]
- 2 mM for NADP+; Acetoanaerobium sticklandii [Fonknechten 2009]
- 2 mM for NADP+ (at pH 8.5 and 55°C); Fervidobacterium nodosum [Fukuyama 2014]
- 2.5 mM for 2,5-Diaminohexanoate; Acetoanaerobium sticklandii [Stadtman 1973]
- 2100 mM for NAD+; Acetoanaerobium sticklandii [Fonknechten 2009]

kcat:
- 0.0006 s-1 for (2R,5S)-2,5-diaminohexanoate (at pH 8.5 and 55°C); Fervidobacterium nodosum [Fukuyama 2014]
- 34 s-1 for NAD+; Acetoanaerobium sticklandii [Fonknechten 2009]
- 5 s-1 for NADP+; Acetoanaerobium sticklandii [Fonknechten 2009]
- 57 s-1 for NADP+ (at pH 8.5 and 55°C); Fervidobacterium nodosum [Fukuyama 2014]
- 65 s-1 for (2R,4S)-2,4-diaminopentanoate (at pH 8.5 and 55°C); Fervidobacterium nodosum [Fukuyama 2014]
- 65 s-1 for NAD+ (at pH 8.5 and 55°C); Fervidobacterium nodosum [Fukuyama 2014]

kcat/KM:
- 0.016 mM-1 s-1 for NAD+; Acetoanaerobium sticklandii [Fonknechten 2009]
- 2.56 mM-1 s-1 for NADP+; Acetoanaerobium sticklandii [Fonknechten 2009]

Specific activity:
- 272.5 µmol/min/mg; Acetoanaerobium sticklandii [Somack 1973]
- 68.5 µmol/min/mg; Acetoanaerobium sticklandii [Tsuda 1970]

Function:
- metabolism (the enzyme plays a regulatory role in the oxidative ornithine degradation pathway); Fervidobacterium nodosum [Fukuyama 2014]

Subunits:
- x * 38000, SDS-PAGE; Fervidobacterium nodosum [Fukuyama 2014]
- dimer (2 * 35400 SDS-PAGE, sedimentation centrifugation in 6 M guanidine-HCl); Acetoanaerobium sticklandii [Somack 1973]
- dimer (2 * 40000 SDS-PAGE, gel electrophoresis); Acetoanaerobium sticklandii [Somack 1973]
- homodimer (gel filtration, 2 * 38000 Da); Acetoanaerobium sticklandii [Fonknechten 2009]

Molecular weight:
- 35400 Da (2 * 35400 SDS-PAGE, sedimentation centrifugation in 6 M guanidine-HCl); Acetoanaerobium sticklandii [Somack 1973]
- 38000 Da (SDS-PAGE); Acetoanaerobium sticklandii [Fonknechten 2009]
- 38930 Da (calculated from cDNA); Acetoanaerobium sticklandii [Fonknechten 2009]
- 40000 Da (2 * 40000 SDS-PAGE, gel electrophoresis); Acetoanaerobium sticklandii [Somack 1973]
- 72000-80000 Da (sedimentation equilibrium centrifugation); Acetoanaerobium sticklandii [Somack 1973, Stadtman 1973]
- 80000 Da (gel electrophoresis); Acetoanaerobium sticklandii [Somack 1973]

pH optimum:
- 8.8 (2,4-diaminopentanoate + NAD+ + H2O); Acetoanaerobium sticklandii [Tsuda 1970]
- 9 (assay at); Acetoanaerobium sticklandii [Fonknechten 2009]
- 9.5; Fervidobacterium nodosum [Fukuyama 2014]

pH range:
- 8-10 (half maximal activity at pH 8.0 and 10.0, 2,4-diaminopentanoate + NAD+ + H2O); Acetoanaerobium sticklandii [Tsuda 1970]
- 9-10 (the enzyme shows more than 70% of maximum activity at pH 9.0-10.0); Fervidobacterium nodosum [Fukuyama 2014]

Temperature optimum:
- assay carried out at room temperature; Acetoanaerobium sticklandii [Fonknechten 2009]
- 85 °C; Fervidobacterium nodosum [Fukuyama 2014]

pH stability:
- 9 (unstable above); Acetoanaerobium sticklandii [Stadtman 1973]

Thermal stability:
- 90 °C (the half-denaturation time at 90°C is 38 min and 2 min at 100°C); Fervidobacterium nodosum [Fukuyama 2014]

Storage:
- 4°C, phosphate buffer, pH 7,5, 10-20% glycerol, one month; Acetoanaerobium sticklandii [Tsuda 1970]

Cloning:
- expressed in Escherichia coli Rosetta (DE3) cells; Fervidobacterium nodosum [Fukuyama 2014]

kcat/KM Value [1/(mM*s)]:
- 1300 (at pH 8.5 and 55°C); Fervidobacterium nodosum [Fukuyama 2014]
- 29 (at pH 8.5 and 55°C); Fervidobacterium nodosum [Fukuyama 2014]
- 330 (at pH 8.5 and 55°C); Fervidobacterium nodosum [Fukuyama 2014]

Enzyme: EC 1.4.1.12: 2,4-diaminopentanoate dehydrogenase.
Class: Oxidoreductases > Acting on the CH-NH2 group of donors > With NAD+ or NADP+ as acceptor
Synonyms: 2,4-DAPDH, 2,4-diaminopentanoic acid C4 dehydrogenase, 2R,4S-2,4-diaminopentanoate dehydrogenase, DAPDH
BRENDA pathways: ornithine metabolism
MetaCyc pathways: L-arginine degradation XIV (oxidative Stickland reaction)
KEGG pathways: Arginine and proline metabolism; Lysine degradation
Protein:
- Acetoanaerobium sticklandii, Fervidobacterium nodosum [Somack 1973, Stadtman 1973, Tsuda 1970, Fonknechten 2009, Fukuyama 2014]
- M-E, SB4; Clostridium sp., Clostridium sp. M-E SB4 [Stadtman 1973]
Names used:
- 2,4-DAPDH; Fervidobacterium nodosum [Fukuyama 2014]
- 2R,4S-2,4-diaminopentanoate dehydrogenase; Acetoanaerobium sticklandii [Fonknechten 2009]
- DAPDH; Acetoanaerobium sticklandii [Fonknechten 2009]

References:
[Somack 1973] Somack, R.; Costilow, R.N. 2,4-Diaminopentanoic acid C4 dehydrogenase, purification and properties of the protein (1973), J. Biol. Chem., 247, 385-388.
[Stadtman 1973] Stadtman, T.C. Lysine metyabolim by clostridia, XIIB 2,5-diaminohexanoate dehydrogenase (2,4-diaminopentanoate dehydrogenase) (1973), Adv. Enzymol. Relat. Areas Mol. Biol., 38, 441-445.
[Tsuda 1970] Tsuda, Y.; Friedmann, H.C. Ornithine metabolism by Clostridium sticklandii. Oxidation of ornithine to 2-amino-4-ketopentanoic acid via 2,4-diaminopentanoic acid; participation of B12 coenzyme, pyridoxal phosphate, and pyridine nucleotide (1970), J. Biol. Chem., 245, 5914-5926.
[Fonknechten 2009] Fonknechten, N.; Perret, A.; Perchat, N.; Tricot, S.; Lechaplais, C.; Vallenet, D.; Vergne, C.; Zaparucha, A.; Le Paslier, D.; Weissenbach, J.; Salanoubat, M. A conserved gene cluster rules anaerobic oxidative degradation of L-ornithine (2009), J. Bacteriol., 191, 3162-3167.
[Fukuyama 2014] Fukuyama, S.; Mihara, H.; Miyake, R.; Ueda, M.; Esaki, N.; Kurihara, T. Characterization of a thermostable 2,4-diaminopentanoate dehydrogenase from Fervidobacterium nodosum Rt17-B1 (2014), J. Biosci. Bioeng., 117, 551-556 .